# BREAKFIELD_PREDICTED_XXX-MIR319BX3

Organism: Arabidopsis thaliana
Source: PlantGSEA

Predicted targets of ath-miR319b according to Breakfield et al., Genome Research 2011.

Genes (11):
ALDH22A1 AT5G67090 MIR319a MYB104 MYB33 MYB65 TCP10 TCP2 TCP24 TCP3 TCP4

Collection: other
